Organism: Pseudomonas aeruginosa PAO1
General function: Involved in transferase activity
Specific function: Malonyl-CoA + [acyl-carrier-protein] = CoA + malonyl-[acyl-carrier-protein]

Reactions:
Malonyl-CoA + Acyl-carrier protein <=> Coenzyme A + Malonyl-[acyl-carrier protein]

Metabolites:
Coenzyme A; Malonyl-CoA; Myristic acid; Palmitoleic acid; Stearic acid; Vaccenic acid

Gene Ontology:
Function: acyltransferase activity; binding; catalytic activity; fatty acid synthase activity; transferase activity; transferase activity, transferring acyl groups; transferase activity, transferring acyl groups other than amino-acyl groups; [acyl-carrier-protein] S-malonyltransferase activity
Process: carboxylic acid metabolic process; cellular metabolic process; fatty acid biosynthetic process; fatty acid metabolic process; metabolic process; monocarboxylic acid metabolic process; organic acid metabolic process; oxoacid metabolic process

Protein: Malonyl CoA-acyl carrier protein transacylase (fabD, PA2968); also called MCT